Pathway figure: Detection of SARS-CoV-2 by AM
Paper: The Cell with Many Faces: Lung Macrophage Plasticity and Function in Response to Environmental and Pathogenic Insults. Shubham Dubey, et al. Physiol Rev. 2026 Jul 01;106(3). PMC13134451, F12
Text mining of the figure suggests these Homo sapiens genes: ACE2, CD86, CD80, TH, IFNG, TNF, IRF3, TLR7, CCR2, IRF7

Caption: (A) Resident AM detect SARS-CoV-2 by endocytosis, ACE2 receptors, and the FCγR1-IgG immune complex pathway. Upon activation by viral components, AM releases various cytokines and chemokines which recruit other immune cells including bone marrow derived macrophages (BMDMS), neutrophils, NK cells, and T cells into the lungs. Macrophages process viral components and present them to T helper cells and cytotoxic CD8 T cells via MHCII and MHCI respectively. Activated T helper cells secrete IFN-γ, which further activates AM; CD8 T cells secrete granzyme B, which reduces viral load. During the acute phase of SARS-CoV-2 infection, the AM population is depleted (anergy) due to cell death pathways, including pyroptosis, apoptosis, and necroptosis. Infected alveolar epithelial cells (AEC) also engage in inflammation by secreting various cytokines and chemokines. (B) After internalization of the virus, released viral RNA is recognized by either TLR3 or TLR7 in the endosome or by RIG-1/MDA-5 in the cytosol. This leads to the activation of NF-kβ, IRF-7 and IRF-3 transcription factors that activate the AM to produce cytokines/chemokines (e.g., TNF-α, IL-6, Il-1β, CCL2, and IL-8) and type-1 interferon. Activated AM mount oxidative stress and rely on glycolysis for their metabolic requirement. ROS and RNS alter surfactants SP-A and SP-D function by oxidizing them or nitrating them, reducing their capacity to opsonize the virus. (C) Circulating viral components act as pathogen-associated molecular patterns (PAMPs) and stimulate monocytes, leading to expression of the tissue factor (coagulation factor III) on monocyte and endothelial surfaces.(531, 691) Tissue factors and neutrophil extracellular traps (NETs), released by neutrophils stimulate the coagulation pathway leads to accumulation of activated platelets, deposition of fibrin and collagen, and ultimately results into blood clotting. Angiotensin-converting enzyme two (ACE2); major histocompatibility complex (MHC); Fc gamma receptor type I (FCγR1). Figure created with a licensed version of Biorender.com
